Pathway figure: Therapies that target lipid metabolism
Paper: Cholesterol in the CNS: functions, recycling and remyelination. Emily C. Wuerch, et al. J Neuroinflammation. 2025;22(NA). PMC12255092, F6
Automatic matches of the figure's words to Homo sapiens gene names (unchecked): APOE, ABCA1, ABCG1, TREM2

Caption: Mechanisms of therapies that target lipid metabolism. (A) In the periphery, statins decrease cholesterol levels by inhibiting the rate-limiting step in cholesterol synthesis. (B) In the CNS, statins reduce T cell proliferation and decrease their MHC II expression. (C) Cyclodextrins upregulate the expression of lipid metabolism genes, including ABCA1, ABCG1, Trem2 and ApoE. (D) Cyclodextrins promote the dissolution of cholesterol crystals, thereby inhibiting crystal-induced ROS production and complement activation. (E) Cyclodextrins enhance autophagy, increase cathepsin D protease activity, and reduce lysosomal stress. (F-H) Cyclodextrins stimulate lysosomal exocytosis of cholesterol, transferring it into the metabolically active cholesterol pool. From there, cholesterol can either be esterified (G) or exported (H). (I) LXR agonists activate LXR signalling pathways, promoting the expression of LXR target genes. (I) LXR agonists reduce cholesterol crystal accumulation within macrophages. (K) RXR agonists, such as bexarotene, enhance the phagocytosis of myelin debris by macrophages. Figure created with BioRender
